Med10 (MGI:MGI:106331)
GO-CAM causal activity model. Organism: Mus musculus.

Annotated activities:
- Med10 acts causally upstream of or within stem cell population maintenance (acts on population of epiblast cell) [mutant phenotype: PMID 20720539]
- Med10 acts causally upstream of or within positive regulation of transcription by RNA polymerase II [direct assay: PMID 15340084]
Other statements:
- Med10 (part of mediator complex) [direct assay: PMID 15340084]